Enzyme: 2-polyprenylphenol 6-hydroxylase
EC 1.14.13.240
Class: Oxidoreductases > Acting on paired donors, with incorporation or reduction of molecular oxygen > With NADH or NADPH as one donor, and incorporation of one atom of oxygen into the other donor
Systematic name: 2-(all-trans-polyprenyl)phenol,NADPH:oxygen oxidoreductase (6-hydroxylating)
Also called: ubiI (gene name); ubiM (gene name)

Reaction
* 2-(all-trans-polyprenyl)phenol + NADPH + H+ + O2 = 3-(all-trans-polyprenyl)benzene-1,2-diol + NADP+ + H2O

Reactions in KEGG
* 2-Octaprenylphenol + Oxygen + NADPH + H+ <=> 2-Octaprenyl-6-hydroxyphenol + NADP+ + H2O (R04987)
* 2-Polyprenylphenol + NADPH + H+ + Oxygen <=> 2-Polyprenyl-6-hydroxyphenol + NADP+ + H2O (R08768)

Substrates
* 2-(all-trans-polyprenyl)phenol; NADPH; H+; O2

Products
* 3-(all-trans-polyprenyl)benzene-1,2-diol; NADP+; H2O

Pathways
* Ubiquinone and other terpenoid-quinone biosynthesis (map00130)
* Metabolic pathways (map01100)
* Biosynthesis of secondary metabolites (map01110)

Comment
* Contains FAD. The enzyme from the bacterium Escherichia coli (UbiI) catalyses the first hydroxylation during the aerobic biosynthesis of ubiquinone. The enzyme from the bacterium Neisseria meningitidis (UbiM) can also catalyse the two additional hydroxylations that occur in the pathway (cf. EC 1.14.99.60, 3-demethoxyubiquinol 3-hydroxylase).

Orthologs
* 2-polyprenylphenol 6-hydroxylase (ubiI, K18800): E. coli ubiI

History
* EC 1.14.13.240 created 2018

References
* Hajj Chehade M et al. ubiI, a new gene in Escherichia coli coenzyme Q biosynthesis, is involved in aerobic C5-hydroxylation. J Biol Chem 288:20085-92 (2013) PMID:23709220
* Pelosi L et al. Evolution of Ubiquinone Biosynthesis: Multiple Proteobacterial Enzymes with Various Regioselectivities To Catalyze Three Contiguous Aromatic Hydroxylation Reactions. mSystems 1:e00091-16 (2016) PMID:27822549
